# Interferon-γ receptor
Class: catalytic receptor
Family: Interferon receptor family
Subunits: Interferon γ receptor 1|Interferon γ receptor 2

Ligands:
1. Endogenous: IFN-γ [IFNG] (agonist, non-selective; human)